Regulator: PLRG1 (pleiotropic regulator 1)
Species: Homo sapiens
Database: CollecTRI2
Regulator class: candidate transcription cofactor
Content: signed links from curated resources and from text mining of abstracts (ExTRI2); counts in brackets are statements of an increase or a decrease

Activated targets (1):
- CCND1 (cyclin D1): ExTRI2 (3 up, 0 down); PMID 35290436
